# ECM
Organism: Homo sapiens
Source: Cellinker, location

Members (66):
AGRN, BGN, CALR, CNIH1, COL10A1, COL14A1, COL18A1, COL1A1, COL1A2, COL2A1, COL3A1, COL4A1, COL4A2, COL4A3, COL4A4, COL4A5, COL4A6, COL5A1, COL5A2, COL5A3, COL8A1, COL8A2, COL9A1, COL9A2, COL9A3, COLQ, COMP, CTHRC1, EFEMP1, EFEMP2, F3, FN1, HAS1, HSPG2, KRTAP4-12, LAMA1, LAMA2, LAMA3, LAMA4, LAMA5, LAMB1, LAMC2, LGALS1, MATN1, MEPE, MFAP2, MFAP5, MMP13, MMP2, MMP7
MMP9, MYOC, NID1, NID2, NKD2, RELN, TFPI, THBS1, THBS2, THBS3, THBS4, TNC, TNR, VCAN, VTN, ZP3